Organism: Homo sapiens

Regulation collected from pathway and interaction resources:
AR (Androgen receptor) regulates transcription of [this gene product] [HTRIdb; PMID 20610535]

Intercellular roles and location: intracellular, secreted

Target: CA10
Identifier: Q9NS85
Protein name: Carbonic anhydrase-related protein 10